Triacylglycerol synthesis and acyl-CoA:diacylglycerol acyltransferase (DGAT) enzymes
DGAT enzymes and triacylglycerol biosynthesis. Chi-Liang Eric Yen, et al. J Lipid Res. 2008 Nov;49(11):2283-2301. PMC3837458, F1

Triacylglycerol synthesis and acyl-CoA:diacylglycerol acyltransferase (DGAT) enzymes. A: Triacylglycerols (triglycerides) are the end-product of a multi-step pathway. DGAT1 or DGAT2 catalyzes the final reaction. B: DGAT enzymes catalyze the formation of an ester linkage between a fatty acyl CoA and the free hydroxyl group of diacylglycerol. The model shows this reaction occurring at the surface of the endoplasmic reticulum (ER) bilayer membrane. GPAT, glycerol-phosphate acyltransferase; AGPAT, acylglycerol-phosphate acyltransferase; PAP, phosphatidic acid phosphohydrolase; MGAT, acyl CoA:monoacylglycerol acyltransferase.

Text mining of the figure suggests these Homo sapiens genes: DGAT1, DGAT2, ACY1
